CHST11 (Homo sapiens): relations recorded in Recon X
The pairs below are inferred automatically from reactions and complexes. Any citations are for those, not for the pair itself.

CHST11 catalyses a step that follows the step catalysed by CHPF [PMID 1147079, 10722746, 10781601, 11056388, 11514575, 11788602 and 8 more]; CHSY1 [PMID 1147079, 10722746, 10781601, 11056388, 11514575, 11788602 and 8 more]; CHSY3 [PMID 1147079, 10722746, 10781601, 11056388, 11514575, 11788602 and 8 more]; CSGALNACT1 [PMID 1147079, 10722746, 10781601, 11056388, 11514575, 11788602 and 8 more]; CSGALNACT2 [PMID 1147079, 10722746, 10781601, 11056388, 11514575, 11788602 and 8 more]; SLC35B2 [PMID 1147079, 8619989, 10722746, 10781601, 11056388, 11139592 and 5 more].
CHST11 catalyses a step that precedes the step catalysed by CHPF [PMID 1147079, 10722746, 10781601, 11056388, 11514575, 12080076 and 6 more]; CHPF2 [PMID 1147079, 10722746, 10781601, 11056388, 11514575, 12080076 and 6 more]; CHST7 [PMID 1147079, 9883891, 10722746, 10781596, 10781601, 10913333 and 5 more]; CHSY1 [PMID 1147079, 10722746, 10781601, 11056388, 11514575, 12080076 and 6 more]; CHSY3 [PMID 1147079, 10722746, 10781601, 11056388, 11514575, 12080076 and 6 more]; UST [PMID 1147079, 10187838, 10722746, 10781601, 11056388, 12080076 and 2 more].
CHST11 controls consumption of 3'-phosphonato-5'-adenylyl sulfate(4-) [PMID 1147079, 10722746, 10781601, 11056388, 11139592, 12080076 and 2 more].
CHST11 controls production of adenosine 3',5'-bismonophosphate(4-) [PMID 1147079, 10722746, 10781601, 11056388, 11139592, 12080076 and 2 more]; chondroitin sulfate E (GalNAc4,6diS-GlcA), precursor 5a [PMID 1147079, 10722746, 10781601, 11056388, 12080076, 12512856 and 1 more].